# MAP3K5-PPIA complex

Organism: Homo sapiens
Source: CORUM
Cell line: HEK293 cells
Purification: coimmunoprecipitation; gst pull down; fluorescence microscopy
Reference: PMID 26095851

MAP3K5 (ASK1) directly interacts with peptidyl-prolyl cis-trans isomerase A (PPIA; CypA), and PPIA inhibits MAP3K5 signaling pathway. PPIA significantly suppresses MAP3K5-induced apoptosis under oxidative stress.

Subunits (2):
- PPIA (peptidylprolyl isomerase A): Peptidyl-prolyl cis-trans isomerase A
- MAP3K5 (mitogen-activated protein kinase kinase kinase 5): Mitogen-activated protein kinase kinase kinase 5

Synonyms: ASK1-CYPA complex
Functions: apoptotic process; negative regulation of stress-activated MAPK cascade
